N'-(3,4-dihydroxybenzylidene)-3-hydroxy-2-naphthahydrazide
Homo sapiens, Comparative Toxicogenomics Database, MeSH C511794

N'-(3,4-dihydroxybenzylidene)-3-hydroxy-2-naphthahydrazide results in decreased expression of mRNA:
- HMGCR, LDLR, SREBF2 (PMID 22205993)

Interactions in context:
- N'-(3,4-dihydroxybenzylidene)-3-hydroxy-2-naphthahydrazide affects the reaction [Enkephalin, Ala(2)-MePhe(4)-Gly(5)- affects the localization of ARRB2 protein] (PMID 27030709)

Effects on cell and tissue processes:
- N'-(3,4-dihydroxybenzylidene)-3-hydroxy-2-naphthahydrazide inhibits the reaction [[N-Methyl-3,4-methylenedioxyamphetamine results in increased endocytosis] which results in increased uptake of fluorescein isothiocyanate dextran], in Neurons, Cell Line, Tumor (PMID 32186374)
- N'-(3,4-dihydroxybenzylidene)-3-hydroxy-2-naphthahydrazide results in decreased lipid transport involved in lipid storage, in Hep G2 Cells (PMID 30547786)
- N'-(3,4-dihydroxybenzylidene)-3-hydroxy-2-naphthahydrazide results in increased negative regulation of GTPase activity, in Hep G2 Cells (PMID 30547786)
- N'-(3,4-dihydroxybenzylidene)-3-hydroxy-2-naphthahydrazide inhibits the reaction [Polystyrenes results in increased positive regulation of endocytosis], in Stomach, Epithelial Cells, Cell Line, Tumor (PMID 26585375)
